SBML model, repository idlip/cg-pipeline: Cholesterol biosynthesis (part 2 of 2)

Organism: Homo sapiens
Publication: PMID 11969204, PMID 12668600, PMID 3524618, PMID 1390320, PMID 16054061
Annotated as: Reactome R-HSA-191273, GO:0006695

Cholesterol is synthesized de novo from acetyl CoA. The overall synthetic process is outlined in the attached illustration. Enzymes whose regulation plays a major role in determining the rate of cholesterol synthesis in the body are highlighted in red, and connections to other metabolic processes are indicated. The transformation of zymosterol into cholesterol can follow either of routes, one in which reduction of the double bond in the isooctyl side chain is the final step (cholesterol synthesis via desmosterol, also known as the Bloch pathway) and one in which this reduction is the first step (cholesterol biosynthesis via lathosterol, also known as the Kandutsch-Russell pathway). The former pathway is prominent in the liver and many other tissues while the latter is prominent in skin, where it may serve as the source of the 7-dehydrocholesterol that is the starting point for the synthesis of D vitamins. Defects in several of the enzymes involved in this process are associated with human disease and have provided useful insights into the regulatory roles of cholesterol and its synthetic intermediates in human development (Gaylor 2002; Herman 2003; Kandutsch and Russell 1960; Mitsche et al. 2015; Song et al. 2005).

8. HMGCS1 condenses Ac-CoA and ACA-CoA to form bHMG-CoA: ACA-CoA [cytosol] + Ac-CoA [cytosol] + H2O [cytosol] => H+ [cytosol] + bHMG-CoA [cytosol] + CoA-SH [cytosol]
   catalyst: HMGCS1 [cytosol]
   Reactome R-HSA-191323, GO:0004421, EC 2.3.3.10, PMID 7913309
   3-hydroxy-3-methylglutaryl Coenzyme A synthase (HMG-CoA synthase) catalyzes the condensation of acetyl CoA with acetoacetyl CoA to produce HMG-CoA. There are two forms of this enzyme, cytosolic and mitochondrial. The cytosolic form is ubiquitous in the body and is involved in cholesterol biosynthesis and synthesis of other isoprenoid products. The mitochondrial form, found solely in the liver and kidney, is involved in the ketogenic pathway.
9. EBP isomerizes ZYMSTNL to LTHSOL: ZYMSTNL [endoplasmic reticulum membrane] => LTHSOL [endoplasmic reticulum membrane]
   catalyst: EBP [endoplasmic reticulum membrane]
   Reactome R-HSA-6807052, GO:0004769, EC 5.3.3.1, PMID 10391219, PMID 10391218, PMID 14404284, PMID 26114596
   EBP (3-beta-hydroxysteroid-Delta(8),Delta(7)-isomerase) associated with the endoplasmic reticulum membrane catalyzes the conversion of ZYMSTNL (zymostenol) to LTHSOL (lathosterol) (Braverman et al. 1999; Derry et al. 1999; Kandutsch and Russell 1960; Mitsche et al. 2015).
10. GGPS1 hexamer transfers IPPP to DMAPP: DMAPP [cytosol] + IPPP [cytosol] => PPi [cytosol] + GPP [cytosol]
   catalyst: holo-GGPS1 hexamer [cytosol]
   Reactome R-HSA-9717834, GO:0004161, EC 2.5.1.1, PMID 10026212, PMID 9741684, PMID 16684881, PMID 33246356
   The family of enzymes called prenyltransferases is involved in the biosynthesis of isoprenoids. Two members of this family are known to catalyse the sequential condensation of isopentenyl pyrophosphate (IPPP) to DMAPP: farnesyl pyrophosphate synthase dimer (FPPS dimer) and geranylgeranyl pyrophosphate synthetase hexamer (GGPPS hexamer) (Kavanaugh et al, 2006). Both enzymes utlise Mg2+ as cofactor (Chang et al. 2021).
11. Phospholipid phosphatase 6 hydrolyses Presqualene diphosphate to presqualene monophosphate: PSQPP [cytosol] + H2O [cytosol] => presqualene monophosphate [cytosol] + Pi [cytosol]
   catalyst: PLPP6 [plasma membrane]
   Reactome R-HSA-8952137, GO:0016787, EC 3, PMID 16464866
   Phospholipid phosphatase 6 (PLPP6) dephosphorylates presqualene diphosphate (PSQPP) to presqualene monophosphate (PSMP). It may be indirectly involved in innate immunity, as PSDP is a bioactive lipid that rapidly remodels to presqualene monophosphate PSMP upon cell activation. PLPP6 displays diphosphate phosphatase activity with a substrate preference PSDP > FDP > phosphatidic acid.
12. 4-methylcholesta-8(9),24-dien-3-one is reduced to 4-methylcholesta-8(9),24-dien-3beta-ol: H+ [cytosol] + dh4MZYMOL [endoplasmic reticulum membrane] + NADPH [cytosol] => NADP+ [cytosol] + 4MZYMOL [endoplasmic reticulum membrane]
   catalyst: HSD17B7 [endoplasmic reticulum membrane]
   Reactome R-HSA-194689, GO:0000253, EC 1.1.1.270, PMID 12829805, PMID 11969204
   4-methylcholesta-8(9),24-dien-3-one and NADPH + H+ react to form 4-methylcholesta-8(9),24-dien-3beta-ol and NADP+. This reaction takes place in the endoplasmic reticulum, catalyzed by HSD17B7. Two isoforms of the enzyme due to alternative splicing have been identified but only the first has been tested for enzymatic activity (Marijanovic et al. 2003). The human enzyme has not been studied extensively; molecular details of the reaction are inferred from those worked out in studies of material from rat liver (Gaylor 2002).
13. HMGCR dimer reduces bHMG-CoA to MVA: 2 H+ [cytosol] + bHMG-CoA [cytosol] + 2 NADPH [cytosol] => 2 NADP+ [cytosol] + MVA [cytosol] + CoA-SH [cytosol]
   catalyst: HMGCR dimer [endoplasmic reticulum membrane]
   Reactome R-HSA-191352, GO:0004420, EC 1.1.1.34, PMID 10698924, PMID 1967820
   Dimeric 3-hydroxy-3-methylglutaryl-CoA reductase (HMGCR dimer) catalyzes the four-electron reduction of beta-hydroxy-beta-methylglutaryl-CoA (bHMG-CoA) to mevalonate (MVA). MVA concentrations in the cell are tightly controlled through the activity of HMGCR dimer, which is one of the most highly regulated enzymes in metabolism (Goldstein and Brown 1990).
14. Zymosterone (cholesta-8(9),24-dien-3-one) is reduced to zymosterol (cholesta-8(9),24-dien-3beta-ol): H+ [cytosol] + ZYMONE [endoplasmic reticulum membrane] + NADPH [cytosol] => NADP+ [cytosol] + ZYMOL [endoplasmic reticulum membrane]
   catalyst: HSD17B7 [endoplasmic reticulum membrane]
   Reactome R-HSA-194632, GO:0000253, EC 1.1.1.270, PMID 12829805, PMID 11969204
   Zymosterone (cholesta-8(9),24-dien-3-one) and NADPH + H+ react to form zymosterol (cholesta-8(9),24-dien-3beta-ol) and NADP+. This reaction takes place in the endoplasmic reticulum, catalyzed by HSD17B7. Two isoforms of the enzyme due to alternative splicing have been identified but only the first has been tested for enzymatic activity (Marijanovic et al. 2003). The human enzyme has not been studied extensively; molecular details of the reaction are inferred from those worked out in studies of material from rat liver (Gaylor 2002).
15. 4,4-dimethylcholesta-8(9),24-dien-3beta-ol is oxidized to 4-methyl,4-carboxycholesta-8(9),24-dien-3beta-ol: 3 H+ [cytosol] + 3 O2 [cytosol] + 4,4DMCHtOL [endoplasmic reticulum membrane] + 3 NADPH [cytosol] => 3 NADP+ [cytosol] + 4 H2O [cytosol] + 4C4MZYMOL [endoplasmic reticulum membrane]
   catalyst: MSMO1 [endoplasmic reticulum membrane]
   Reactome R-HSA-194641, GO:0000254, EC 1.14.18.9, PMID 8663358, PMID 240818, PMID 7228857
   4,4-dimethylcholesta-8(9),24-dien-3beta-ol, NADPH + H+, and O2 react to form 4-methyl,4-carboxycholesta-8(9),24-dien-3beta-ol, NADP+, and H2O. This reaction, in the endoplasmic reticulum, is catalyzed by SC4MOL (C-4 methylsterol oxidase). The human enzyme has been identified based on its sequence similarity to yeast methyl sterol oxidase (ERG25) and the ability of the cloned human gene to rescue ERG25-deficient yeast cells (Li and Kaplan 1996). The mechanism and stoichiometry of the reaction have been inferred from studies of partially purified rat enzyme (Gaylor et al. 1975; Fukushima et al. 1981).
16. Cholesta-7,24-dien-3beta-ol is desaturated to form cholesta-5,7,24-trien-3beta-ol: H+ [cytosol] + O2 [cytosol] + CHdOL [endoplasmic reticulum membrane] + NADPH [cytosol] => NADP+ [cytosol] + 7dhDESOL [endoplasmic reticulum membrane] + 2 H2O [cytosol]
   catalyst: SC5D [endoplasmic reticulum membrane]
   Reactome R-HSA-195664, GO:0000248, PMID 12189593, PMID 12812989, PMID 3997841
   Cholesta-7,24-dien-3beta-ol, NADPH + H+, and O2 react to form cholesta-5,7,24-trien-3beta-ol, NADP+, and 2 H2O, catalyzed by SC5D. This reaction takes place in the endoplasmic reticulum. Its biochemical details are inferred from those of the reaction catalyzed by the purified rat protein (Kawata et al. 1985). The role of human SC5D in catalyzing this reaction in vivo is established from studies of patients in whom the enzyme is defective (Brunetti-Pierri et al. 2002; Krakowiak et al. 2003).
17. Mevalonate-5-phosphate is further phosphorylated: MVA5P [cytosol] + ATP [cytosol] => ADP [cytosol] + MVA5PP [cytosol]
   catalyst: PMVK [cytosol]
   Reactome R-HSA-191422, GO:0004631, EC 2.7.4.2, PMID 16519518, PMID 14729858
   Phosphomevalonate kinase (PMK) catalyzes the reversible, ATP-dependent phosphorylation of mevalonate-5-phosphate, producing mevalonate-5-pyrophosphate.
18. MVD decarboxylates MVA5PP to IPPP: ATP [cytosol] + MVA5PP [cytosol] => CO2 [cytosol] + IPPP [cytosol] + ADP [cytosol] + Pi [cytosol]
   catalyst: MVD dimer [cytosol]
   Reactome R-HSA-191414, GO:0004163, EC 4.1.1.33, PMID 8626466
   Mevalonate pyrophosphate decarboxylase (MPD) decarboxylates mevalonate-5-pyrophosphate (MVA5PP) into isopentenyl pyrophosphate (IPPP) while hydrolysing ATP to ADP and orthophosphate (Toth and Huwyler 1996).
19. 4,4-dimethylcholesta-8(9),14,24-trien-3beta-ol is reduced to 4,4-dimethylcholesta-8(9),24-dien-3beta-ol [TM7SF2]: H+ [cytosol] + 4,4DMCHtOL [endoplasmic reticulum membrane] + NADPH [cytosol] => NADP+ [cytosol] + 14DMLANOL [endoplasmic reticulum membrane]
   catalyst: TM7SF2 [endoplasmic reticulum membrane]
   Reactome R-HSA-194698, GO:0050613, EC 1.3.1.70, PMID 16784888, PMID 12618959
   4,4-dimethylcholesta-8(9),14,24-trien-3beta-ol and NADPH + H+ react to form 4,4-dimethylcholesta-8(9),24-dien-3beta-ol and NADP+, catalyzed by TM7SF2 in the endoplasmic reticulum. TM7SF2 protein has sterol delta14-reductase activity in vitro, and expression of the gene is induced by sterol starvation in human cells, as expected for a gene involved in sterol biosynthesis (Bennati et al. 2006). However, molecular studies of material from an individual with HEM/Greenberg skeletal dysplasia indicate that LBR, a protein that spans the inner nuclear membrane and has both laminin receptor and sterol delta14-reductase activities, is required for normal sterol 14delta-reductase activity in human cells. It remains to be determined whether both LBR and TM7SF2 catalyze this reaction in vivo, and wheth
20. Isopentenyl pyrophosphate rearranges to dimethylallyl pyrophosphate: IPPP [cytosol] => DMAPP [cytosol]
   catalyst: IDI1 or 2 [cytosol]
   Reactome R-HSA-191382, GO:0004452, EC 5.3.3.2, PMID 8806705
   Cytosolic isopentenyl diphosphate isomerase (IPP isomerase) catalyzes an essential activation step in the isoprenoid biosynthetic pathway. It rearranges isopentenyl pyrophosphate into its highly electrophilic isomer, dimethylallyl pyrophosphate (DMAPP). IPP isomerase may also be located in human peroxisomes but it's function there is not clear.
21. Squalene 2,3-epoxide cyclizes, forming lanosterol: SQOX [cytosol] => LAN [endoplasmic reticulum membrane]
   catalyst: LSS [endoplasmic reticulum membrane]
   Reactome R-HSA-191366, GO:0000250, EC 5.4.99.7, PMID 8593458, PMID 5918048, PMID 14766201
   Lanosterol synthase (LSS) catalyzes the cyclization of squalene 2,3-epoxide to lanosterol, a reaction that forms the sterol nucleus. LSS is located on the ER membrane and is active in monomeric form (Ruf et al. 2004).
22. SC5D desaturates LTHSOL to 7-dehydroCHOL: H+ [cytosol] + LTHSOL [endoplasmic reticulum membrane] + O2 [cytosol] + NADPH [cytosol] => NADP+ [cytosol] + 7-dehydroCHOL [endoplasmic reticulum membrane] + 2 H2O [cytosol]
   catalyst: SC5D [endoplasmic reticulum membrane]
   Reactome R-HSA-6807053, GO:0000248, PMID 12189593, PMID 14404284, PMID 12812989, PMID 26114596
   SC5D (lathosterol oxidase) associated with the endoplasmic reticulum desaturates LTHSOL (lathosterol) to 7-dehydroCHOL (7-dehydrocholesterol) (Brunetti-Pierri et al. 2002; Kandutsch and Russell 1960; Krakowiek et al. 2003; Mitsche et al. 2015).
23. Zymosterol is isomerized to cholesta-7,24-dien-3beta-ol: ZYMOL [endoplasmic reticulum membrane] => CHdOL [endoplasmic reticulum membrane]
   catalyst: EBP [endoplasmic reticulum membrane]
   Reactome R-HSA-195690, GO:0004769, EC 5.3.3.1, PMID 10391218, PMID 10391219, PMID 2422166
   Isomerization of zymosterol to cholesta-7,24-dien-3beta-ol is catalyzed by EBP in the endoplasmic reticulum. The biochemical details of the reaction have been established through studies of purified rat EBP; the role of the human enzyme has been established through studies of patients deficient in it (Derry et al. 1999; Braverman et al. 1999).
24. ARV1 transports CHOL from ER membrane to plasma membrane: CHOL [endoplasmic reticulum membrane] => CHOL [plasma membrane]
   catalyst: ARV1 [endoplasmic reticulum membrane]
   Reactome R-HSA-5250531, GO:0120015, PMID 12145310, PMID 11063737
   Sterols such as cholesterol (CHOL) synthesised in the endoplasmic reticulum (ER) need to be efficiently transported to the plasma membrane, where 90% of the free sterol pool resides. Conversely, sterols taken up from outside the cell need to be transported back to the ER for esterification to sterol esters. The mechanisms that control this bi-directional movement of sterols are still poorly understood but a likely candidate is protein ARV1 (ARV1). Studies with mutant yeast Arv1 indicate altered intracellular sterol distribution and subsequent defects in sphingolipid metabolism. Human ARV1, a predicted sequence ortholog of yeast Arv1, complements the defects seen associated with deletion of yeast Arv1 (Tinkelenberg et al. 2000, Swain et al. 2002).
25. Reduction of presqualene diphosphate to form squalene: H+ [cytosol] + PSQPP [cytosol] + NADPH [cytosol] => NADP+ [cytosol] + PPi [cytosol] + SQNE [cytosol]
   catalyst: FDFT:Mg2+ [endoplasmic reticulum membrane]
   Reactome R-HSA-191402, GO:0004310, EC 2.5.1.21, PMID 10896663
   In the second step, FDFT catalyzes the reduction of presqualene diphosphate to squalene (Pandit et al. 2000).
26. 4-methyl,4-carboxycholesta-8(9),24-dien-3beta-ol is decarboxylated and oxidized to form 4-methylcholesta-8(9),24-dien-3-one: NAD+ [cytosol] + 4C4MZYMOL [endoplasmic reticulum membrane] => H+ [cytosol] + CO2 [cytosol] + NADH [cytosol] + dh4MZYMOL [endoplasmic reticulum membrane]
   catalyst: NSDHL [endoplasmic reticulum membrane]
   Reactome R-HSA-194642, GO:0000252, EC 1.1.1.170, PMID 14506130, PMID 4401584, PMID 10710235
   4-methyl,4-carboxycholesta-8(9),24-dien-3beta-ol and NAD+ react to form 4-methylcholesta-8(9),24-dien-3-one, CO2, and NADH + H+. This reaction occurs in the endoplasmic reticulum, catalyzed by NSDHL (Caldas and Herman 2003). Defects in this enzyme are associated with CHILD syndrome (Congenital Hemidysplasia with Ichthyosiform nevus and Limb Defects) (Konig et al. 2000), but cholesterol biosynthesis in cells and tissues from affected individuals has not been characterized. Instead, the mechanism and stoichiometry of the reaction are inferred from biochemical studies of partially purified rat enzyme (Rahimtula and Gaylor 1972).
27. holo-FDPS dimer binds NBPs: NBPs [cytosol] + holo-FDPS dimer [cytosol] => holo-FDPS dimer:NBPs [cytosol]
   Reactome R-HSA-9717841, PMID 10620343, PMID 18937434, PMID 18327899, PMID 11160603, PMID 21420384, PMID 20394422
   The mevalonate pathway is responsible for the biosynthesis of all isoprenoids, metabolites that are vital for normal cellular functions. Two key isoprenoids, farnesyl pyrophosphate (FPP) and geranylgeranyl pyrophosphate (GGPP) are responsible for the post-translational prenylation of small GTP-binding proteins, and serve as the biosynthetic precursors to numerous other biomolecules. The downstream metabolite of FPP and GGPP is squalene, the precursor to steroids, bile acids, lipoproteins, and vitamin D.Nitrogen-containing bisphosphonates (NBPs) are drugs used to treat diseases characterized by excessive bone resorption such as Paget's disease of bone, bone metastases, multiple myeloma (Simoni et al. 2008), and osteoporosis. NBPs act by inhibiting farnesyl pyrophosphate synthase (FDPS) invo
28. FDPS dimer transfers IPPP to DMAPP: DMAPP [cytosol] + IPPP [cytosol] => PPi [cytosol] + GPP [cytosol]
   catalyst: holo-FDPS dimer [cytosol]
   Reactome R-HSA-191322, GO:0004161, EC 2.5.1.1, PMID 10026212, PMID 9741684, PMID 16684881, PMID 33246356
   The family of enzymes called prenyltransferases is involved in the biosynthesis of isoprenoids. Two members of this family are known to catalyse the sequential condensation of isopentenyl pyrophosphate (IPPP) to DMAPP: farnesyl pyrophosphate synthase dimer (FPPS dimer) and geranylgeranyl pyrophosphate synthetase hexamer (GGPPS hexamer) (Kavanaugh et al, 2006). Both enzymes utlise Mg2+ as cofactor (Chang et al. 2021).
29. HMGCR dimer binds statins: statins [cytosol] + HMGCR dimer [endoplasmic reticulum membrane] => HMGCR dimer:statins [endoplasmic reticulum membrane]
   Reactome R-HSA-9705584, PMID 12486413, PMID 16128575, PMID 11349148, PMID 32859023
   Dimeric 3-hydroxy-3-methyl glutaryl coenzyme A reductase (HMGCR dimer) is the key enzyme in the cholesterol biosynthetic pathway and catalyzes the committed step of the reduction of beta-hydroxy-3-methylglutaryl CoA (bHMG-CoA) to mevalonate. HMGCR is regarded as one of the most important drug targets in the treatment of hypercholesterolemia. HMGCR inhibitors, commonly referred to as statins, are among the most widely prescribed drugs in the world. Statins work by their similarity to the substrate (bHMG-CoA), leading to competition towards the HMG binding site on the enzyme between substrate and statins (Istvan and Deisenhofer 2001). As statins also block the access of the substrate to the binding site, the affinity of HMGCR for statins is slightly higher than its affinity for the substrate
30. DHCR7 reduces 7-dehydroCHOL to CHOL: H+ [cytosol] + 7-dehydroCHOL [endoplasmic reticulum membrane] + NADPH [cytosol] => NADP+ [cytosol] + CHOL [endoplasmic reticulum membrane]
   catalyst: DHCR7 [endoplasmic reticulum membrane]
   Reactome R-HSA-6807055, GO:0047598, EC 1.3.1.21, PMID 14404284, PMID 26114596, PMID 9465114
   DHCR7 (7-dehydrocholesterol reductase) associated with the endoplasmic reticulum membrane reduces 7-dehydroCHOL (7-dehydrocholesterol) to CHOL (cholesterol) (Kandutsch and Russell1960; Mitsche et al. 2015; Moebius et al. 1998).
31. DHCR24 reduces LAN to 24,25-dhLAN: H+ [cytosol] + LAN [endoplasmic reticulum membrane] + NADPH [cytosol] => NADP+ [cytosol] + 24,25-dhLAN [endoplasmic reticulum membrane]
   catalyst: DHCR24 [endoplasmic reticulum membrane]
   stimulator: SREBP1,2 [endoplasmic reticulum membrane]
   Reactome R-HSA-9755937, GO:0050614, EC 1.3.1.72, PMID 14404284, PMID 23050906, PMID 24095826
   DHCR24 (delta(24)-sterol reductase) (review Zerenturk et al. 2013) associated with the endoplasmic reticulum membrane catalyzes the reduction of lanosterol (LAN) to 24,25-dihydrolanosterol (24,25-dhLAN) (Kandutsch and Russell 1960). Like most cholesterol synthesis enzymes, DHCR24 is transcriptionally regulated by the SREBP family of transcription factors and hence, is subject to negative regulation by cholesterol (Zerenturk et al. 2012).
32. 4,4-dimethylcholesta-8(9),14,24-trien-3beta-ol is reduced to 4,4-dimethylcholesta-8(9),24-dien-3beta-ol [LBR]: NADPH [nuclear envelope] + H+ [nuclear envelope] + 4,4DMCHtOL [nuclear envelope] => 14DMLANOL [nuclear envelope] + NADP+ [nuclear envelope]
   catalyst: LBR [nuclear envelope]
   Reactome R-HSA-194674, GO:0050613, EC 1.3.1.70, PMID 12618959, PMID 16784888, PMID 9878250
   4,4-dimethylcholesta-8(9),14,24-trien-3beta-ol and NADPH + H+ react to form 4,4-dimethylcholesta-8(9),24-dien-3beta-ol and NADP+, catalyzed by LBR in the nuclear envelope. LBR protein spans the inner nuclear envelope, has an aminoterminal region with properties of a laminin receptor and a carboxyterminal domain with sequence similarity to sterol delta14-reductases (Holmer et al. 1998). Studies of material from an individual with HEM/Greenberg skeletal dysplasia indicate that LBR catalyzes the sterol delta14-reductase step of cholesterol biosynthesis in vivo. DNA sequencing revealed homozygosity for a mutant LBR allele encoding a truncated protein in the affected individual, and cells from the individual accumulated cholesta-8,14-dien-3beta-ol in culture. Transfection of wild-type LBR into
33. Two FPP molecules dimerize to form presqualene diphosphate: 2 FAPP [cytosol] => PSQPP [cytosol] + PPi [cytosol]
   catalyst: FDFT:Mg2+ [endoplasmic reticulum membrane]
   Reactome R-HSA-191405, GO:0004310, EC 2.5.1.21, PMID 10896663
   Farnesyl diphosphate farnesyltransferase (FDFT; squalene synthase) catalyzes the reductive dimerization of two farnesyl diphosphate (FPP) molecules to form squalene. This happens in two distinct steps. The first step of dimerization forms presqualene diphosphate (Pandit et al. 2000).
34. Squalene is oxidized to its epoxide: H+ [cytosol] + O2 [cytosol] + SQNE [cytosol] + NADPH [cytosol] => NADP+ [cytosol] + SQOX [cytosol] + H2O [cytosol]
   catalyst: SQLE:FAD [endoplasmic reticulum membrane]
   Reactome R-HSA-191299, GO:0004506, EC 1.14.14.17, PMID 10666321
   Squalene monooxygenase (squalene epoxidase, SE) is located on the endoplamic reticulum. It catalyzes the oxidation of squalene to squalene 2,3-epoxide. SE seems to be an important rate-limiting enzyme in cholesterol biosynthesis.
35. FDPS dimer transfers IPPP to GPP: IPPP [cytosol] + GPP [cytosol] => PPi [cytosol] + FAPP [cytosol]
   catalyst: holo-FDPS dimer [cytosol]
   Reactome R-HSA-191303, GO:0004337, EC 2.5.1.10, PMID 10026212, PMID 9741684, PMID 16684881
   Further condensation of an isopentenyl pyrophosphate (IPPP) with geranyl pyrophosphate (GPP) to form farnesyl pyrophosphate (FAPP) is catalyzed by the prenyltransferases FPP synthase and GGPP synthase (Kavanagh et al, 2006).
36. DHCR24 reduces ZYMOL to ZYMSTNL: H+ [cytosol] + ZYMOL [endoplasmic reticulum membrane] + NADPH [cytosol] => NADP+ [cytosol] + ZYMSTNL [endoplasmic reticulum membrane]
   catalyst: DHCR24 [endoplasmic reticulum membrane]
   Reactome R-HSA-6807064, GO:0050614, EC 1.3.1.72, PMID 14404284, PMID 26114596, PMID 11519011
   DHCR24 (delta(24)-sterol reductase) associated with the endoplasmic reticulum membranecatalyzes the reduction of ZYMOL (zymosterol) to ZYMSTNL (zymostenol) (Kandutsch and Russell 1960; Mitsche et al. 2015; Waterham et al. 2001).
37. 4-methylcholesta-8(9),24-dien-3beta-ol is oxidized to 4-carboxycholesta-8(9),24-dien-3beta-ol: 3 H+ [cytosol] + 3 O2 [cytosol] + 4MZYMOL [endoplasmic reticulum membrane] + 3 NADPH [cytosol] => 3 NADP+ [cytosol] + 4CZYMOL [endoplasmic reticulum membrane] + 4 H2O [cytosol]
   catalyst: MSMO1 [endoplasmic reticulum membrane]
   Reactome R-HSA-194669, GO:0000254, EC 1.14.18.9, PMID 8663358, PMID 240818, PMID 7228857
   4-methylcholesta-8(9),24-dien-3beta-ol, NADPH + H+, and O2 react to form 4-carboxycholesta-8(9),24-dien-3beta-ol, NADP+, and H2O. This reaction, in the endoplasmic reticulum, is catalyzed by SC4MOL (C-4 methylsterol oxidase). The human enzyme has been identified based on its sequence similarity to yeast methyl sterol oxidase (ERG25) and the ability of the cloned human gene to rescue ERG25-deficient yeast cells (Li and Kaplan 1996). The mechanism and stoichiometry of the reaction have been inferred from studies of partially purified rat enzyme (Gaylor et al. 1975; Fukushima et al. 1981).